mmu-miR-466i-5p
Mus musculus, miRTarBase

Content: experimentally tested microRNA to target interactions; genes are those of the organism named

Weak evidence from HITS-CLIP, PMID 19536157 (56):
- Acsm2 (acyl-CoA synthetase medium-chain family member 2)
- Adamts14 (ADAM metallopeptidase with thrombospondin type 1 motif 14)
- Adgra1 (adhesion G protein-coupled receptor A1)
- Adra1b (adrenergic receptor, alpha 1b)
- Ca10 (carbonic anhydrase 10)
- Cd33 (CD33 molecule)
- Clec7a (C-type lectin domain family 7, member a)
- D630045J12Rik (RIKEN cDNA D630045J12 gene)
- Efcab14 (EF-hand calcium binding domain 14)
- Eogt (EGF domain specific O-linked N-acetylglucosamine transferase)
- Gna13 (guanine nucleotide binding protein, alpha 13)
- Hoxc8 (homeobox C8)
- Iffo2 (intermediate filament family orphan 2)
- Kcnc1 (potassium voltage gated channel, Shaw-related subfamily, member 1)
- Lhx6 (LIM homeobox protein 6)
- Lpp (LIM domain containing preferred translocation partner in lipoma)
- Magee2 (MAGE family member E2)
- Mrgpre (MAS-related GPR, member E)
- Napb (N-ethylmaleimide sensitive fusion protein attachment protein beta)
- Ncam1 (neural cell adhesion molecule 1)
- Nr4a2 (nuclear receptor subfamily 4, group A, member 2)
- Pcdh17 (protocadherin 17)
- Phactr3 (phosphatase and actin regulator 3)
- Pik3r5 (phosphoinositide-3-kinase regulatory subunit 5)
- Pirt (phosphoinositide-interacting regulator of transient receptor potential channels)
- Prelid3a (PRELI domain containing 3A)
- Prex2 (phosphatidylinositol-3,4,5-trisphosphate-dependent Rac exchange factor 2)
- Psd3 (pleckstrin and Sec7 domain containing 3)
- Ptprb (protein tyrosine phosphatase receptor type B)
- Ptpre (protein tyrosine phosphatase receptor type E)
- Rab11fip1 (RAB11 family interacting protein 1 (class I))
- Rab3c (RAB3C, member RAS oncogene family)
- Rara (retinoic acid receptor, alpha)
- Rassf2 (Ras association (RalGDS/AF-6) domain family member 2)
- Reps2 (RALBP1 associated Eps domain containing protein 2)
- Rorb (RAR-related orphan receptor beta)
- Sfrp1 (secreted frizzled-related protein 1)
- Shisa6 (shisa family member 6)
- Slc22a8 (solute carrier family 22 (organic anion transporter), member 8)
- Slc31a2 (solute carrier family 31, member 2)
- Slc7a1 (solute carrier family 7 (cationic amino acid transporter, y+ system), member 1)
- Ssr1 (signal sequence receptor, alpha)
- Steap2 (six transmembrane epithelial antigen of prostate 2)
- Stk10 (serine/threonine kinase 10)
- Tacr1 (tachykinin receptor 1)
- Tbx15 (T-box 15)
- Tns4 (tensin 4)
- Trp53i11 (transformation related protein 53 inducible protein 11)
- Tspan18 (tetraspanin 18)
- Uncx (UNC homeobox)
- Vps37a (vacuolar protein sorting 37A)
- Xpr1 (xenotropic and polytropic retrovirus receptor 1)
- Zfand2a (zinc finger, AN1-type domain 2A)
- Zfp39 (zinc finger protein 39)
- Zfp488 (zinc finger protein 488)
- Znrf3 (zinc and ring finger 3)

Weak evidence from HITS-CLIP, PMID 21258322 (54):
Fam107a Tmod2 Psd2 Samd7 Sema6a Mylk4 Gdpgp1 Insig2 Zfp607b Rasal2 St18 Bend3 Baz2b Ascl4 Sike1 Kcnip3 Epas1 Dmd Dhdh Tmem132b Iars1 Slc5a8 Lcp2 Asxl2 C5ar2
Aptx Zfp92 Tmem236 Neurod2 Jarid2 Mbnl3 Fsd1l Snai2 Commd7 Pstpip2 Snap23 Nfat5 Ly96 Nbeal1 Tyw3 4921509C19Rik Foxk1 Ubtf Dzank1 Snap25 Acot2 B4galt6 Lrrc32 Fbxl17 Vps33b
Tgfb2 Rab9b Trim65 Iqgap2

Weak evidence from HITS-CLIP, PMID 23142080 (28):
- Bnc2 (basonuclin zinc finger protein 2)
- Calcr (calcitonin receptor)
- Cdk13 (cyclin dependent kinase 13)
- Ddx6 (DEAD-box helicase 6)
- Dgkg (diacylglycerol kinase, gamma)
- Egfl6 (EGF-like-domain, multiple 6)
- Epha4 (Eph receptor A4)
- Fblim1 (filamin binding LIM protein 1)
- Gm14326 (predicted gene 14326)
- Igsf11 (immunoglobulin superfamily, member 11)
- Lnpk (lunapark, ER junction formation factor)
- Mapkbp1 (mitogen-activated protein kinase binding protein 1)
- Mocs1 (molybdenum cofactor synthesis 1)
- Nab2 (Ngfi-A binding protein 2)
- Nedd4l (neural precursor cell expressed, developmentally down-regulated gene 4-like)
- Opcml (opioid binding protein/cell adhesion molecule-like)
- Pld5 (phospholipase D family member 5)
- Prdm12 (PR domain containing 12)
- Prss42 (serine protease 42)
- Rsph4a (radial spoke head 4 homolog A (Chlamydomonas))
- Smarca2 (SWI/SNF related BAF chromatin remodeling complex subunit ATPase 2)
- Sox1 (SRY (sex determining region Y)-box 1)
- Tbc1d30 (TBC1 domain family, member 30)
- Tmem245 (transmembrane protein 245)
- Vdr (vitamin D (1,25-dihydroxyvitamin D3) receptor)
- Xk (X-linked Kx blood group antigen, Kell and VPS13A binding protein)
- Zfhx3 (zinc finger homeobox 3)
- Zfp931 (zinc finger protein 931)

Weak evidence from HITS-CLIP, PMID 23597149 (155):
Tmem47, Mon1b, Trpm3, Oxtr, Zfp248, Wars2, Grik3, Fam169b, Tfap2b, Dnaaf5, Prdm8, Nwd1, Npr3, Camk1d, Iglon5, Csf2ra, Zeb2, L1cam, Nab1, Igf2, Cntn3, Ngfr, Abcc9, Rnasel, Ebf3,
Lrrc61, Slc25a12, Cdh12, Sh2d2a, Pgm5, Hpca, Supt7l, Creg2, Slc8a1, Ifi44, Kcnj16, Syn3, Cnih3, Zscan29, Ceacam1, Elovl6, Dhfr, Ackr4, Slc1a2, Nkx2-9, Epha7, Nrbp2, Flrt1, Nat8l, Zfp641,
Runx1t1, Xrcc3, Mafb, Mup18, Kif1a, Itga9, Scd3, Wdr46, Cd2ap, Unc13b, Zfp449, Stxbp5l, Slc8a3, Micall1, Pcdh10, Urb2, Runx1, Ppp1r16b, Asb13, Cd4, Nsun3, Casp8, Tnfrsf13c, Ap1ar, Has2,
Adamts17, Atp2b3, Kank2, Pacsin2, Pclo, Grid1, Plcb1, Thsd4, Runx3, Tmem151b, Unc5d, Mlec, Man2a2, Lbp, Ly6g6c, Cer1, Gfra2, Akap10, Zfp329, Cask, Snx12, Wrn, Slc6a17, Rhou, St8sia1,
Map3k7, Pdxk, Cox15, Nmnat2, Draxin, Ncan, Fbrs, Podn, Clvs1, Lifr, Mcidas, Barhl2, Chst2, Mdm2, Havcr2, Slc6a6, Elfn1, Saa4, Sim1, Sp9, Dnase1l3, Prrc2b, Slc25a21, Rfx3, Lin7a,
Gm4841, Itga11, Rpusd2, Gnal, Il18r1, Mapk11, Bcl2l11, Bcl2, Stxbp4, Dnlz, Shroom3, Cacna2d2, Gm14137, Lrrn4cl, Trpc7, Dmrta1, Smo, Cxcl15, Unc93a, Gatc, Pappa2, Slc39a14, Ski, Frmd5, Tacr2,
Gria3, Proser3, Srgap3, Tmco1, Ppp1r1c

Weak evidence from HITS-CLIP, PMID 25083871 (116):
Acss1 Adarb2 Ado Agtrap Akap7 Ank2 Apba1 Aplnr Appl1 Asah2 Asap3 Atxn1 Bltp3b Calcoco1 Cap2 Ccdc85a Ccna2 Ccpg1 Cd1d1 Cd274 Cd28 Cdh20 Cdk7 Cds2 Ceacam18
Chrnb4 Chrnd Cnksr2 Cradd D630003M21Rik Drp2 E2f8 Ece1 Ehd3 Ehhadh Entpd1 Etv3 Evi2b Fech Flnb Frk Gabpb2 Gcnt4 Gfod1 Gfpt1 Gnb4 Gramd1c Greb1 Grk3 Gtf2h2
Hif1an Hspb7 Htt Igf1r Ildr2 Insr Kcnj1 Klhl13 Klhl23 Kmt5b Krt222 Lrtm2 Ltf Maf Man1c1 Mavs Mfap3l Ms4a5 Mtmr12 Muc13 Nat8f2 Nat8f4 Neu1 Nfatc1 Nid1
Nkap Nqo2 Nxpe3 Oacyl Onecut2 Oprm1 Oxsm P4ha3 Pdcd4 Pogk Prkcd Prkci Ptgdr Pura Rab6b Rabgap1 Rasa2 Rgs9bp Rhobtb1 Scn2a Sema5a Sema5b Six4 Slc17a5 Slc24a2
Slc30a10 Slc4a4 Smpd4 Synj2bp Syt15 Tbx22 Terf2ip Tet2 Tiprl Tmem26 Vsnl1 Zfp169 Zfp46 Zfp68 Zfp691 Zfp74
